Compound: 5-Sulfosalicylate
KEGG compound C16199
Also called: Sulfosalicylic acid

Properties
- Formula: C7H6O6S
- Exact mass: 217.9885
- Mol weight: 218.19

Reactions
- (Z)-4-(2-Hydroxy-5-sulfonatophenyl)-2-oxo-3-butenoate + 2 H2O <=> 5-Sulfosalicylate + Pyruvate (R07685)
- 5-Sulfosalicylate + Oxygen <=> 2,5-Dihydroxybenzoate + Sulfate (R07686)

Pathways
- Naphthalene degradation (map00626)

Cross-references
- CAS: 97-05-2
- PubChem: 47205507
- NIKKAJI: J8.317H
